ECM29 (SGD:S000001022)
GO-CAM causal activity model. Organism: Saccharomyces cerevisiae S288C.

Annotated activities:
- ECM29 has molecular adaptor activity [PMID 20620957]
- ECM29 acts in proteasome assembly [PMID 20620957]
Other statements:
- ECM29 (located in cytoplasm) [PMID 14562095]
- ECM29 (located in nucleus) [PMID 26928762]
- ECM29 (part of proteasome complex) [PMID 12408819]